asparagine
Type: small molecule
Organism: Homo sapiens
Identifier: CHEBI:22653

Targets:
1. asparagine (small molecule) up-regulates the quantity of AminoAcids (stimulus). PMID 29259120
2. asparagine (small molecule) up-regulates the quantity of Asn-tRNA(Asn) (small molecule) as its precursor. PMID 32788587